Relations of Homo sapiens NAPRT in Comparative Toxicogenomics Database, through Pathway Commons
This database curates links between chemicals and genes. Its gene-to-gene pairs are inferred by rule, often only because both genes are linked to the same chemical, so the cited papers may not show a direct effect.

NAPRT has its expression controlled by TGFB1 [PMID 30165855].
NAPRT is affected by 1-chloro-2,4-dinitrobenzene; 17beta-estradiol [PMID 30165855]; FR900359 [PMID 37730182]; acrylamide [PMID 32763439]; aflatoxin B1 [PMID 20106945]; benzo[a]pyrene [PMID 20106945, 27901495]; benzo[e]pyrene [PMID 30157460]; bisphenol A [PMID 34186270]; cyclosporin A [PMID 19770486, 20106945, 27989131]; doxorubicin [PMID 29803840]; ivermectin [PMID 32959892]; methapyrilene [PMID 30157460]; pesticide [PMID 30248838]; sunitinib [PMID 31533062]; thimerosal [PMID 27188386]; valproic acid [PMID 23179753, 25979313, 29154799].